L-arabinose degradation via L-ribulose in Escherichia coli O17:K52:H18 (strain UMN026 / ExPEC)

Class: Carbohydrate degradation

Sub-pathway: D-xylulose 5-phosphate from L-arabinose (bacterial route)
Step 1 of 3: L-arabinose isomerase, gene araA (ECUMN_0063), UniProt B7N7T6, EC 5.3.1.4
  beta-L-arabinopyranose = L-ribulose [RHEA:14821]
  Cofactors: Mn(2+)
  Function: Catalyzes the conversion of L-arabinose to L-ribulose.
  Evidence for the pathway: by sequence model
Step 2 of 3: Ribulokinase, gene araB (ECUMN_0064), UniProt B7N7T7, EC 2.7.1.16
  D-ribulose + ATP = D-ribulose 5-phosphate + ADP + H(+) [RHEA:17601]
  L-ribulose + ATP = L-ribulose 5-phosphate + ADP + H(+) [RHEA:22072]
  Evidence for the pathway: by sequence model
